penem CGP31608 (cpd26207) in ModelSEED biochemistry

formula C9H12N2O4S, charge 0, mass 244.0; SMILES CC(O)C1C(=O)N2C(C(=O)[O-])=C(C[NH3+])SC12; InChIKey RXCNILVLOHRALM-UHFFFAOYSA-N

MetaCyc CPD0-1545

Formed in:
- H2O [inside] + ATP [inside] + penem CGP31608 [inside] => ADP [inside] + Phosphate [inside] + H+ [inside] + penem CGP31608 [outside] (rxn18878, EC 3.6.3.44)